Thermodynamics of the reactions of _-glucosidase (EC 4.3.1.1 & 3.2.1.21), NIST TECRDB

α-D-melibiose(aq) + H2O(l) = D-galactose(aq) + D-glucose(aq)
  Tewari Y.B.; Goldberg R.N.; Biophys. Chem.; 40 59 (1991). Method: chemical analysis and calorimetry. Buffer: sodium acetate (0.1 mol dm-3).
  - ΔH -0.88 kJ/mol, T 298.15 K, pH 5.65